Caption: The crosstalk between gut microbiota and adipose tissues. On the one hand, the gut microbiota and microbial-derived metabolites may mediate the external factors, such as dietary foods, to regulate white adipose tissue (WAT) expansion, inflammation, and insulin resistance in obesity. Different diets may have different effects on the gut microbiota, such as low carbohydrate diet (LCD) () can increase Bacteroidaceae Bacteroides and reduce body weight effectively; whereas western diet (WD) () or high-fat diet (HFD) (, ) can increase dysbiosis of gut microbiota and inflammation of adipose tissues; and ketogenic diet (KD) () can increase A. muciniphila, Lactobacillus and regulate lipid metabolism through PPARα/FGF21 pathway. On the other hand, the gut microbiota and its metabolites may mediate environmental temperature, intermittent fasting (IF), or caloric restriction (CR) in the process of energy expenditure by promoting browning and thermogenesis of beige and brown adipose tissue (BAT). In the meantime, some adipokines, including leptin, adiponectin, FGF21, and apelin, produced by adipose tissues can act on the gut microbiota to modulate its composition.
Paper: Cross-Talk Between Gut Microbiota and Adipose Tissues in Obesity and Related Metabolic Diseases. Dan Wu, et al. Front Endocrinol (Lausanne). 2022;13:908868. PMC9294175, F1
Pathway figure: Cross-Talk Between Gut Microbiota and Adipose Tissues in Obesity and Related Metabolic Diseases
